MNXR166384: vitamin D3 24-hydroxylase

Reaction: 2 reduced [adrenodoxin] + O2 + (1S)-1,25-dihydroxy-24-oxocalciol = 2 oxidized [adrenodoxin] + (1S)-1,23,25-trihydroxy-24-oxocalciol + H2O
Not balanced or not checked.
EC numbers: 1.14.15.16 (vitamin D3 24-hydroxylase)

The same reaction in each source database:
- Rhea 24976: (1S)-1,25-dihydroxy-24-oxocalciol + 2 reduced [adrenodoxin] + O2 + 2 H(+) = (1S)-1,23,25-trihydroxy-24-oxocalciol + 2 oxidized [adrenodoxin] + H2O
